Reaction catalysed:
- 3-chloro-D-alanine + H2O = chloride + pyruvate + NH4(+) + H(+)
Rhea reactions: 3-chloro-D-alanine + H2O = pyruvate + chloride + NH4(+) + H(+) (RHEA:18873)

This is EC 4.5.1.2, 3-chloro-D-alanine dehydrochlorinase.
Class: Lyases (EC 4.-.-.-) > Carbon-halide lyases (EC 4.5.-.-) > Carbon-halide lyases (EC 4.5.1.-)
Comments:
- The enzyme cleaves a carbon-chlorine bond, releasing a chloride and an unstable enamine product that tautomerizes to an imine form, which undergoes a hydrolytic deamination to form pyruvate and ammonia.
- The latter reaction, which can occur spontaneously, can also be catalyzed by EC 3.5.99.10.
- The enzyme's activity can also result in beta-replacement reactions, e.g. in the presence of hydrogen sulfide it can convert 3-chloro-D-alanine into D-cysteine and chloride.
